Drug: Zandatrigine (USAN/INN)
KEGG drug D12896

## Properties
- Formula: C22H25FN4O2S2
- Exact mass: 460.1403
- Mol weight: 460.59

## Efficacy
- Antiepileptic, Sodium channel blocker

## Targets
- SCN8A

## Classification
- Target-based classification of drugs > Ion channels > Voltage-gated ion channels > Sodium channels > SCN8A

## Comment
- Treatment of motor seizures

## Cross-references
- CAS: 2154406-04-7
- PubChem: 497621309
